Transcription factor: ZNF419 (zinc finger protein 419)
Species: Homo sapiens
Database: OmniPath curated transcription factor targets

Targets, with the resources that list them (1):
- CDKN2A (cyclin dependent kinase inhibitor 2A): CollecTRI, DoRothEA, HTRI, HTRIdb; PMID 19340300
